ODF2-AS1 (Homo sapiens): relations recorded in Comparative Toxicogenomics Database

ODF2-AS1 is affected by sodium arsenite [PMID 34032870].